Pathway: propanoyl-CoA degradation
Organism: Ruegeria pomeroyi (strain ATCC 700808 / DSM 15171 / DSS-3) (Silicibacter pomeroyi)

Class: Metabolic intermediate metabolism

Sub-pathway: succinyl-CoA from propanoyl-CoA
Step 1 of 3: Propionyl-CoA carboxylase alpha chain, gene pccA (SPO1101), UniProt Q5LUF3, EC 6.4.1.3
  propanoyl-CoA + hydrogencarbonate + ATP => (S)-methylmalonyl-CoA + ADP + phosphate + H(+) [RHEA:23720] PMID:20725044
  Cofactors: Mg(2+), Mn(2+), biotin
  Evidence for the pathway: curator inference (PMID:20725044)
